An enzyme

Reaction
  (2E,6E)-farnesyl diphosphate = (Z)-gamma-bisabolene + diphosphate

Reactions in KEGG
  trans,trans-Farnesyl diphosphate <=> gamma-Bisabolene + Diphosphate (R09620)

Substrates
  (2E,6E)-farnesyl diphosphate

Products
  (Z)-gamma-bisabolene; diphosphate

Pathways
  Sesquiterpenoid and triterpenoid biosynthesis (map00909)

The enzyme described above: (Z)-gamma-bisabolene synthase
EC 4.2.3.40
Class: Lyases > Carbon-oxygen lyases > Acting on phosphates
Systematic name: (2E,6E)-farnesyl-diphosphate diphosphate-lyase [(Z)-gamma-bisabolene-forming]

Comment
  This sesquiterpenoid enzyme is constitutively expressed in the root, hydathodes and stigma of the plant Arabidopsis thaliana. If the leaves of the plant are wounded, e.g. by cutting, the enzyme is also induced close to the wound site. The sesquiterpenoids (E)-nerolidol and alpha-bisabolol are also produced by this enzyme as minor products.

Orthologs
  (Z)-gamma-bisabolene synthase (TPS12_13, K15795): Arabidopsis TPS12, TPS13

History
  EC 4.2.3.40 created 2009

References
  Ro DK et al. Microarray expression profiling and functional characterization of AtTPS genes: duplicated Arabidopsis thaliana sesquiterpene synthase genes At4g13280 and At4g13300 encode root-specific and wound-inducible (Z)-gamma-bisabolene synthases. Arch Biochem Biophys 448:104-16 (2006) PMID:16297850
